Complex: CTNNB1-RUNX3-TCF4 complex
Species: Homo sapiens
Database: CORUM
Functions: nucleus; negative regulation of Wnt signaling pathway; negative regulation of DNA-templated transcription
Disease: RUNX3 activity is frequently downregulated in human colorectal cancer.
Cell line: HCT116 cells, HEK293 cells, SW620 cells
Purification: anti tag coimmunoprecipitation
Reference: PMID 18772112

Subunits (3):
- RUNX3 (RUNX family transcription factor 3): Runt-related transcription factor 3
- TCF4 (transcription factor 4): Transcription factor 4
- CTNNB1 (catenin beta 1): Catenin beta-1
